MNXR171791: reaction in the MetaNetX namespace

Reaction: 3 S-adenosyl-L-homocysteine + 6 diphosphate + 6 H(+) + 6 AMP + beauvericin = 3 (R)-2-hydroxy-3-methylbutanoate + 3 S-adenosyl-L-methionine + 6 ATP + 3 L-phenylalanine
Mass and charge balanced.
Compounds:
- S-adenosyl-L-homocysteine (MNXM1102167; chebi:57856), C14H20N6O5S, charge 0, SMILES NC1=NC=NC2=C1N=CN2[C@@H]1O[C@H](CSCC[C@H]([NH3+])C(=O)[O-])[C@@H](O)[C@H]1O
- diphosphate (MNXM11; chebi:33019), HO7P2, charge -3, SMILES [H]OP(=O)([O-])OP(=O)([O-])[O-]
- H(+) (MNXM1; mnx:PROTON), H, charge 1, SMILES [H+]
- AMP (MNXM728294; chebi:456215), C10H12N5O7P, charge -2, SMILES NC1=NC=NC2=C1N=CN2[C@@H]1O[C@H](COP(=O)([O-])[O-])[C@@H](O)[C@H]1O
- beauvericin (MNXM736051; chebi:3000), C45H57N3O9, charge 0, SMILES CC(C)[C@H]1OC(=O)[C@H](CC2=CC=CC=C2)N(C)C(=O)[C@@H](C(C)C)OC(=O)[C@H](CC2=CC=CC=C2)N(C)C(=O)[C@@H](C(C)C)OC(=O)[C@H](CC2=CC=CC=C2)N(C)C1=O
- (R)-2-hydroxy-3-methylbutanoate (MNXM1106846; chebi:145660), C5H9O3, charge -1, SMILES CC(C)[C@@H](O)C(=O)[O-]
- S-adenosyl-L-methionine (MNXM1363767; chebi:59789), C15H23N6O5S, charge 1, SMILES C[S+](CC[C@H]([NH3+])C(=O)[O-])C[C@H]1O[C@@H](N2C=NC3=C2N=CN=C3N)[C@H](O)[C@@H]1O
- ATP (MNXM3; chebi:30616), C10H12N5O13P3, charge -4, SMILES NC1=NC=NC2=C1N=CN2[C@@H]1O[C@H](COP(=O)([O-])OP(=O)([O-])OP(=O)([O-])[O-])[C@@H](O)[C@H]1O
- L-phenylalanine (MNXM741664; chebi:58095), C9H11NO2, charge 0, SMILES [NH3+][C@@H](CC1=CC=CC=C1)C(=O)[O-]

The same reaction in each source database:
- Rhea 62276: 3 (R)-2-hydroxy-3-methylbutanoate + 3 L-phenylalanine + 3 S-adenosyl-L-methionine + 6 ATP = beauvericin + 6 AMP + 3 S-adenosyl-L-homocysteine + 6 diphosphate + 6 H(+)
